Reaction: NAD+ + (R)-3-(4-Hydroxyphenyl)lactate <-> NADH + H+ + 3-(4-Hydroxyphenyl)pyruvate (SABIO-RK)